Predicted human protein complexes, hu.MAP 2.0, confidence level 4 of 5 (1 is the highest)

Complex 04943: OSBPL5, OSBPL8, PRR11
Complex 04944: KCTD18, LRP1
Complex 04945: LANCL1, MYO7A, FIGN, IPP
Complex 04948: DBF4B, CDC7, DBF4
Complex 04949: CBFA2T3, CBFA2T2, PRDM14, PRDM6
Complex 04950: P2RY1, MIB2, CMIP
Complex 04952: HMGCL, ECI1, PSAP, ISCU, GSR
Complex 04962: SAMM50, CARD19, CHCHD6, CHCHD3, CD244, MTX3, IMMT, MTX2
Complex 04963: INTS12, INTS4, INTS6, PROZ, INTS4P2
Complex 04964: CPLX4, SPTB
Complex 04967: KRBA1, CRIM1
Complex 04968: TIMM50, ZNF629, ZNF852
Complex 04970: CCDC59, DDX56, TUT7
Complex 04971: LOXL3, SP2
Complex 04972: BCCIP, TENT2
Complex 04976: NOP14, NOC4L, PARN, SLX9, SBF1, BYSL
Complex 04983: PIP5K1C, PIP5K1A, NRXN3
Complex 04985: SEPTIN12, CDC42EP4, SEPTIN10, SEPTIN14, SEPTIN11, SEPTIN2, SEPTIN9, SEPTIN4, SEPTIN7, SEPTIN1, SEPTIN3, SEPTIN6, SEPTIN5, SEPTIN8, MOCOS, HCK
Complex 04986: SYT4, GRN
Complex 04989: TRMT11, GALC
Complex 04992: ZNF655, C4BPB, PROS1
Complex 04994: NME3, NME4
Complex 04996: ELAPOR2, ARMH4
Complex 04998: IL17RE, GORAB
Complex 05002: SPATA19, CCDC126, GPM6A, MFF
Complex 05003: SECISBP2L, RACGAP1, SHCBP1, KIF23, PSG9, PSG3
Complex 05006: ARHGAP29, MYO10, UBE2O, JPH3, JPH4
Complex 05008: ANGPTL2, COPZ1, LETM1
Complex 05009: CSRP1, GLUD2, GLUD1, ALDOB, CTSB
Complex 05011: GATA2, MPND
Complex 05013: RAB3IL1, TMEM102, PPFIA3, SUGP2, AMOT
Complex 05014: ALOXE3, NBEA, RD3
Complex 05023: ZCCHC12, PNMA1, MOAP1
Complex 05024: NEURL4, ZBTB5, HERC2, DBNL, FGD6
Complex 05026: PPP1R12C, COL9A1
Complex 05028: ISG15, IFNA2
Complex 05032: ALDH9A1, EFHD2, ENSA, OLA1, AK1
Complex 05034: TP53BP1, NT5C3B, RPAIN, PARP1, CLIC1, RPA2, RPA4, RPA1, RPA3, XPC
Complex 05036: EEF1A1, EEF1B2, EEF1A2, VARS1, EEF1G, EEF1D, EIF5B, CARS1, PBDC1, KTN1, UBR5, MSH2
Complex 05037: KRTAP13-2, PMPCA, NUDT8, ODAPH, PMPCB, HLTF